Reaction: L-Serine_biomass (MNXM527816) = L-serine (MNXM737787)
Not balanced or not checked.

The same reaction in each source database:
- ModelSEED: L-Serine = L-Serine_biomass

Names: R_Bc11

Source identifiers: ModelSEED rxn34278
MetaNetX MNXR180610
